MNXR117025: rsmG (gene name)

Reaction: S-adenosyl-L-homocysteine (MNXM1102167) + an N7-methylguanine527 in 16S rRNA (MNXM14045) = S-adenosyl-L-methionine (MNXM1363767) + a guanine527 in 16S rRNA (MNXM14035)
Mass and charge balanced.
Compounds:
- S-adenosyl-L-homocysteine (MNXM1102167; chebi:57856), C14H20N6O5S, charge 0, SMILES NC1=NC=NC2=C1N=CN2[C@@H]1O[C@H](CSCC[C@H]([NH3+])C(=O)[O-])[C@@H](O)[C@H]1O
- an N7-methylguanine527 in 16S rRNA (MNXM14045; metacycM:16S-rRNA-N7-methylguanine527), C11H14N5O11P2*2, charge -1, SMILES [*]OP(=O)([O-])OC[C@H]1O[C@@H](N2C=[N+](C)C3=C2N=C(N)NC3=O)[C@H](O)[C@@H]1OP(=O)([O-])O[*]
- S-adenosyl-L-methionine (MNXM1363767; chebi:59789), C15H23N6O5S, charge 1, SMILES C[S+](CC[C@H]([NH3+])C(=O)[O-])C[C@H]1O[C@@H](N2C=NC3=C2N=CN=C3N)[C@H](O)[C@@H]1O
- a guanine527 in 16S rRNA (MNXM14035; metacycM:16S-rRNA-guanine-527), C10H11N5O11P2*2, charge -2, SMILES [*]OP(=O)([O-])OC[C@H]1O[C@@H](N2C=NC3=C2N=C(N)NC3=O)[C@H](O)[C@@H]1OP(=O)([O-])O[*]
EC numbers: 2.1.1.170 (16S rRNA (guanine(527)-N(7))-methyltransferase)

The same reaction in each source database:
- MetaCyc RXN-11578: S-adenosyl-L-methionine + a guanine527 in 16S rRNA => S-adenosyl-L-homocysteine + an N7-methylguanine527 in 16S rRNA
- ModelSEED rxn21966 (rsmG (gene name); 16S rRNA (guanine527-N7)-methyltransferase; 16S rRNA methyltransferase RsmG; GidB; RXN-11578.c; S-adenosyl-L-methionine:16S rRNA (guanine527-N7)-methyltransferase; ribosomal RNA small subunit methyltransferase G): S-Adenosyl-L-methionine + 16S-rRNA-guanine-527 = S-Adenosyl-homocysteine + 16S-rRNA-N7-methylguanine527
